Relations of Homo sapiens AMY2B in Comparative Toxicogenomics Database, through Pathway Commons

AMY2B is affected by 17beta-estradiol [PMID 21632981]; 2,3,7,8-tetrachlorodibenzodioxine [PMID 20106945, 21632981]; Arsenic [PMID 25304211]; Resveratrol [PMID 23557933]; aflatoxin B1 [PMID 21632981, 27153756]; aristolochic acid A [PMID 33212167]; benzo[a]pyrene [PMID 20106945, 21632981, 27901495]; cyclosporin A [PMID 25562108, 27989131]; methylmercury chloride [PMID 28001369]; paracetamol [PMID 26690555]; sodium arsenite [PMID 34032870]; valproic acid [PMID 26272509].